Pathway: fatty acid biosynthesis
Organism: Alcaligenes faecalis

Class: Lipid metabolism

Member: Acyl carrier protein, gene acpP, UniProt P80917
  Location: Cytoplasm
  Function: Carrier of the growing fatty acid chain in fatty acid biosynthesis.
